(2E)-triacontenoyl-CoA + NADPH + H(+) = triacontanoyl-CoA + NADP(+)
Rhea reaction RHEA:39239

Left side:
- (2E)-triacontenoyl-CoA [trans-2-triacontenoyl-CoA(4−)]: CHEBI:76385; formula C51H88N7O17P3S, charge -4; SMILES CCCCCCCCCCCCCCCCCCCCCCCCCCC/C=C/C(=O)SCCNC(=O)CCNC(=O)[C@H](O)C(C)(C)COP(=O)([O-])OP(=O)([O-])OC[C@H]1O[C@@H](n2cnc3c(N)ncnc32)[C@H](O)[C@@H]1OP(=O)([O-])[O-]
- NADPH [NADPH(4−)]: CHEBI:57783; formula C21H26N7O17P3, charge -4; SMILES NC(=O)C1=CN([C@@H]2O[C@H](COP(=O)([O-])OP(=O)([O-])OC[C@H]3O[C@@H](n4cnc5c(N)ncnc54)[C@H](OP(=O)([O-])[O-])[C@@H]3O)[C@@H](O)[C@H]2O)C=CC1
- H(+) [hydron]: CHEBI:15378; formula H, charge 1; SMILES [H+]
Right side:
- triacontanoyl-CoA [triacontanoyl-CoA(4−)]: CHEBI:76386; formula C51H90N7O17P3S, charge -4; SMILES CCCCCCCCCCCCCCCCCCCCCCCCCCCCCC(=O)SCCNC(=O)CCNC(=O)[C@H](O)C(C)(C)COP(=O)([O-])OP(=O)([O-])OC[C@H]1O[C@@H](n2cnc3c(N)ncnc32)[C@H](O)[C@@H]1OP(=O)([O-])[O-]
- NADP(+) [NADP(3−)]: CHEBI:58349; formula C21H25N7O17P3, charge -3; SMILES NC(=O)c1ccc[n+]([C@@H]2O[C@H](COP(=O)([O-])OP(=O)([O-])OC[C@H]3O[C@@H](n4cnc5c(N)ncnc54)[C@H](OP(=O)([O-])[O-])[C@@H]3O)[C@@H](O)[C@H]2O)c1
Reaction SMILES (left to right): CCCCCCCCCCCCCCCCCCCCCCCCCCC/C=C/C(=O)SCCNC(=O)CCNC(=O)[C@H](O)C(C)(C)COP(=O)([O-])OP(=O)([O-])OC[C@H]1O[C@@H](N2C=NC3=C2N=CN=C3N)[C@H](O)[C@@H]1OP(=O)([O-])[O-].NC(=O)C1=CN([C@@H]2O[C@H](COP(=O)([O-])OP(=O)([O-])OC[C@H]3O[C@@H](N4C=NC5=C4N=CN=C5N)[C@H](OP(=O)([O-])[O-])[C@@H]3O)[C@@H](O)[C@H]2O)C=CC1.[H+]>>CCCCCCCCCCCCCCCCCCCCCCCCCCCCCC(=O)SCCNC(=O)CCNC(=O)[C@H](O)C(C)(C)COP(=O)([O-])OP(=O)([O-])OC[C@H]1O[C@@H](N2C=NC3=C2N=CN=C3N)[C@H](O)[C@@H]1OP(=O)([O-])[O-].NC(=O)C1=CC=C[N+]([C@@H]2O[C@H](COP(=O)([O-])OP(=O)([O-])OC[C@H]3O[C@@H](N4C=NC5=C4N=CN=C5N)[C@H](OP(=O)([O-])[O-])[C@@H]3O)[C@@H](O)[C@H]2O)=C1
Status: approved, chemically balanced.
Gene Ontology function: GO:0019166 trans-2-enoyl-CoA reductase (NADPH) activity
Specific form of: a very-long-chain 2,3-saturated fatty acyl-CoA + NADP(+) = a very-long-chain (2E)-enoyl-CoA + NADPH + H(+) (RHEA:14473)

Literature: PMID:12482854
